Organism: Homo sapiens
Source: Phospho.ELM

Substrates and sites (5):
- SGK1 (serum/glucocorticoid regulated kinase 1): S78 LMNANPSPPPSPSQQINLGPS; PMID 11254654
- ETS1 (ETS proto-oncogene 1, transcription factor): T38 DMECADVPLLTPSSKEMMSQA; PMID 12048211
- MEF2A (myocyte enhancer factor 2A): T312 SSSQATQPLATPVVSVTTPSL; T319 PLATPVVSVTTPSLPPQGLVY; S355 ADLSALQGFNSPGMLSLGQVS; PMID 9858528, 10849446
- MEF2C (myocyte enhancer factor 2C): S387 SSNLSLPSTQSLNIKSEPVSP; PMID 9384584
- MAP2K5 (mitogen-activated protein kinase kinase 5): S129 GLKVNTRAGPSQHSSPAVSDS; S137 GPSQHSSPAVSDSLPSNSLKK; S142 SSPAVSDSLPSNSLKKSSAEL; S149 SLPSNSLKKSSAELKKILANG; PMID 12628002

Kinase or kinase group: MAPK7 (mitogen-activated protein kinase 7)
